One subsystem of OptFlux repository model AraGEM, a genome-scale metabolic model of Arabidopsis thaliana: 14 reactions and 18 genes.

reaction | equation | compartment | EC | gene rule | PMID
acetyl-CoA C-acyltransferase, putative / 3-ketoacyl-CoA thiolase, putative | 2 Acetyl-CoA ⇌ CoA_c + Acetoacetyl-CoA | cytosol | 2.3.1.16, 2.3.1.9 | PKT4 [AT1G04710] or PKT3 [AT2G33150] or ACAT2 [AT5G48230] or KAT5 [AT5G48880] | -
2-oxoacid dehydrogenase family protein | Glutaryl-CoA + Dihydrolipoamide ⇌ CoA_c + S-Glutaryldihydrolipoamide | cytosol | 2.3.1.61 | AT4G26910 or AT5G55070 | -
acetyl-CoA C-acyltransferase, putative / 3-ketoacyl-CoA thiolase, putative | 2 Acetyl-CoA ⇌ CoA_m + Acetoacetyl-CoA | mitochondrion | 2.3.1.9 | ACAT2 [AT5G48230] | -
acetyl-CoA C-acyltransferase, putative / 3-ketoacyl-CoA thiolase, putative | 2 Acetyl-CoA ⇌ CoA + Acetoacetyl-CoA | plastid | 2.3.1.9 | ACAT2 [AT5G48230] | -
acetyl-CoA C-acyltransferase, putative / 3-ketoacyl-CoA thiolase, putative | 2 Acetyl-CoA ⇌ CoA_x + Acetoacetyl-CoA | peroxisome | 2.3.1.9 | ACAT2 [AT5G48230] | -
2-oxoglutarate dehydrogenase E1 component, putative / oxoglutarate decarboxylase, putative / alpha-ketoglutaric dehydrogenase, putative | 2-Oxoadipate + Lipoamide → S-Glutaryldihydrolipoamide + CO2_c | cytosol | 1.2.4.2 | AT3G55410 or AT5G65750 | -
short-chain acyl-CoA oxidase | Glutaryl-CoA + Acceptor → Crotonoyl-CoA + Reduced acceptor + CO2_c | cytosol | 1.3.99.7 | - | -
enoyl-CoA hydratase/isomerase family protein | Crotonoyl-CoA + H2O_x ⇌ (S)-3-Hydroxybutanoyl-CoA | peroxisome | 4.2.1.17 | MFP2 [AT3G06860] or ECHIA [AT4G16210] or AT4G16800 or AIM1 [AT4G29010] | -
glycine hydroxymethyltransferase, putative / serine hydroxymethyltransferase, putative / serine/threonine aldolase, putative | 3-Hydroxy-N6,N6,N6-trimethyl-L-lysine → 4-Trimethylammoniobutanal + Glycine_c | cytosol | 4.1.2.- | THA2 [AT3G04520] or HPL1 [AT4G15440] | -
aldehyde dehydrogenase, mitochondrial (ALDH3) | 4-Trimethylammoniobutanal + NAD+ + H2O_c → 4-Trimethylammoniobutanoate + NADH + H+_c | cytosol | 1.2.1.47 | - | -
LKR (SACCHAROPINE DEHYDROGENASE) | N6-(L-1,3-Dicarboxypropyl)-L-lysine + NAD+ + H2O_c ⇌ L-Lysine + 2-Oxoglutarate_c + NADH + H+_c | cytosol | 1.5.1.7, 1.5.1.8, 1.5.1.9 | AT4G33150 | -
LKR (SACCHAROPINE DEHYDROGENASE) | N6-(L-1,3-Dicarboxypropyl)-L-lysine + NADP+ + H2O_c ⇌ L-Lysine + 2-Oxoglutarate_c + NADPH + H+_c | cytosol | 1.5.1.7, 1.5.1.8, 1.5.1.9 | AT4G33150 | -
LKR (SACCHAROPINE DEHYDROGENASE) | N6-(L-1,3-Dicarboxypropyl)-L-lysine + NAD+ + H2O_c ⇌ L-Glutamate_c + L-2-Aminoadipate 6-semialdehyde + NADH + H+_c | cytosol | 1.5.1.7, 1.5.1.8, 1.5.1.9 | AT4G33150 | -
ubiquitin thiolesterase otubain-like protein | Protein N6,N6,N6-trimethyl-L-lysine + H2O_c → N6,N6,N6-Trimethyl-L-lysine + Protein | cytosol | 3.4.-.- | AT1G28120 or CSN5B [AT1G71230] or AT5G27430 | -

Subsystem: Lysine degradation